Relations of Homo sapiens PRR20G in Comparative Toxicogenomics Database, through Pathway Commons

PRR20G is affected by S-(1,2-dichlorovinyl)-L-cysteine [PMID 35811015]; lipopolysaccharide [PMID 35811015].